Aleurone layer formation

Organism: Oryza sativa
Source: Plant Reactome R-OSA-9623492

Parent pathway: Endosperm morphogenesis
Contains the pathways:
- Aleurone layer cell specification

The aleurone layer plays crucial role in the apoplastic uptake of nutrients into the endosperm (Xu et al., 2016). It is composed of several cell layers on the dorsal side and one to two layers on the lateral and ventral sides. Aleurone layers contain a single cell type that is not photosynthetic and neither grows nor divides following grain maturation. In rice, two transcription factors (RISBZ1 and RPBF) control the expression of seed storage proteins also influence aleurone cell fate (Kawakatsu et al., 2009). Both the transcription factor function together as a complex to promote the expression of most storage proteins of the rice endosperm (Yamamoto et al., 2006). Co-suppressed knockdown (KD) lines of RISBZ1 showed normal aleurone but the RPBF KD line showed sporadic multilayered aleurone, while the RISBZ1/RPBF double KD line produced aleurone consisting of multiple layers of large, disordered cells (Kawakatsu et al., 2009). OsCR4, and OsDEK1 transcript levels were all decreased in each of the KD lines. Physical interaction between RISBZ1 and RPBF may account for aleurone layer cell fate and various processes during seed development in rice (Becraft et al., 2011; Zhou et al., 2013).
PMID: 19473328, 22332708, 16798940, 19665012, 21109580, 23582455

Steps (the source gives no order):

Step 1. Transcription of ADL1
Synergism between RPBF and RISBZ1 is important for regulation of normal aleurone layer formation in rice endosperm. In seeds of RISBZ1/RPBF double mutant plants, the aleurone layers is composed of abnormal supernumerary layer cells and highly reduced expression of OsCR4 and OsADL1 was observed (Kawakatsu et al., 2009). Mutual interaction between RPBF and RISBZ1 recognize the GCN4 motif in OsCR4, OsADL1 and many other storage protein genes. Overexpression of both transcription factors gave rise to much higher levels of expression than the sum of individual activities elicited by either RPBF or RISBZ1 alone. Mutation of recognition sites in promoter region suppress reciprocal trans-activation ability of both the transcription factors (Yamamoto et al., 2006).
Equation: ADL1 gene => ADL1 mRNA
Location: nucleoplasm
PMID: 19473328, 16798940

Step 2. Transcription of CR4
Synergism between RPBF and RISBZ1 is important for regulation of normal aleurone layer formation in rice endosperm. In seeds of RISBZ1/RPBF double mutant plants, the aleurone layers is composed of abnormal supernumerary layer cells and highly reduced expression of OsCR4 and OsADL1 was observed (Kawakatsu et al., 2009). Mutual interaction between RPBF and RISBZ1 recognize the GCN4 motif in OsCR4, OsADL1 and many other storage protein genes. Overexpression of both transcription factors gave rise to much higher levels of expression than the sum of individual activities elicited by either RPBF or RISBZ1 alone. Mutation of recognition sites in promoter region suppress reciprocal trans-activation ability of both the transcription factors (Yamamoto et al., 2006).
Equation: CR4 gene (LOC4333525) => CR4 mRNA
Location: nucleoplasm
Activators (+): RISBZ1-RPBF complex
Where:
  RISBZ1-RPBF complex = complex of RISBZ1, RPBF (DOF3)
PMID: 19473328, 16798940

Participating genes (sub-pathways included) (5): ADL1, CR4, DOF3, LOC4333525, RISBZ1